EC 1.14.13.122: chlorophyllide-a oxygenase (BRENDA) (part 2 of 2)

Variants:
- ZmCAO1 gene disruption by 51 bp pPopin transposon insertion abolishing transcription. Reduced enzyme activity of ZmCAO1 leads to reduced concentrations of chlorophyll a and chlorophyll b, resulting in the yellow-green leaf phenotype of the ygl mutant. The net photosynthetic rate, stomatal conductance, and transpiration rate are decreased in the ygl mutant, while concentrations of delta-aminolevulinic acid (ALA), porphobilinogen (PBG) and protochlorophyllide (Pchlide) are increased. In addition, a ZmCAO1 mutation results in downregulation of key photosynthetic genes, limits photosynthetic assimilation, and reduces plant height, ear size, kernel weight, and grain yield. Furthermore, the zmcao1 mutant shows enhanced reactive oxygen species production leading to sensitivity to waterlogging. These results demonstrate the pleiotropy of ZmCAO1 function in photosynthesis, grain yield, and waterlogging tolerance in maize. Phenotypes of the ygl and cao1cao1 mutants, detailed overview; Zea mays [Li 2021]
- construction of CAO1 and CAO2 knockout mutants tagged by T-DNA or Tos-17, the CAO1 deficient mutant shows pale green leaves, the CAO2 deficient mutant show no altered leaf phenotype compared to the wild-type plants; Oryza sativa [Lee 2005]
- construction of domain mutants by combinating the three domains A, B, and C for construction of transgenic plants expressing the wild-type enzyme or domain A, or B, or C or a combinantion thereof, domain structure, transgenic subcellular localization, regulatory effects on chlorophyll a/b ratio and protein accumulation, overview; Arabidopsis thaliana [Yamasato 2005]
- construction of homozygous loss-of-function mutants. Mutants contain a normally structured prolamellar body that contains the protochlorophyllide holochrome. Etioplasts from mutants contain protochlorophyllide oxidoreductase A protein; Arabidopsis thaliana [Philippar 2007]
- construction of six chlorophyll-b less mutants by insertional mutagenesis, analysis of DNA rearrangements, overview; Chlamydomonas reinhardtii [Tanaka 1998]
- construction of transgenic plants expressing the enzyme of Prochlirothrix hollandica in thylakoid membranes under control of the 35S CaMV promoter using the Agrobacterium tumefaciens infection system, the transgenic plants are capable of normal rate photosynthetic growth also under low light conditions in contrast to the wild-type plants, transgenic plants show an altered chlorophyll a/b ratio in photosystems I and II, chloroplast structure, and thylakoid membrane composition, phenotype, overview; Arabidopsis thaliana [Hirashima 2006]
- construction of transgenic plants functionally overexpressing the enzyme under control of the 35S CaMV promoter leading to 10-20% enlarged antenna size of photosystem II; Arabidopsis thaliana [Tanaka 2001]
- construction of transgenic tobacco plants overexpressing the Arabidopsis thaliana enzyme, the transgenic plants show 72% increased CAO activity and light-dependent regulation of chlorophyll b biosynthesis; Nicotiana tabacum [Pattanayak 2005]
- construction of transgenic tobacco plants overexpressing the enzyme, the transgenic plants show 72% increased CAO activity and light-dependent regulation of chlorophyll b biosynthesis; Arabidopsis thaliana [Pattanayak 2005]
- construcution of a series of deleted enzyme sequences fused with green fluorescent protein and overexpressed in a chlorophyll b-less mutant. No significant difference in enzyme protein levels in transgenic plants overexpressing B domain containing proteins or those lacking the B domain; Arabidopsis thaliana [Sakuraba 2007]
- enzyme level and activity is reduced in the conditional chlorina 1 mutant cch1; Arabidopsis thaliana [Harper 2004]
- generation of the truncated enzyme mutant OsCAO1pgl. The premature translational termination of OsCAO1 in mutant pgl does not affect OsCAO1 localization, the mutation nevertheless results in the pale-green phenotype. Expression levels of Chl synthesis-associated genes in mutant pgl, and phenotype, overview; Oryza sativa Japonica Group [Yang 2016]
- isolation of 3 mutant plants with increased enzyme mRNA levels but reduced chlorophyll b levels; Arabidopsis thaliana [Espineda 1999]
- isolation of pale green rice mutants Y-15, a frame-shift mutant, and G-52, with a mutation of the lysine residue in the mononuclear iron-binding site, both mutant plants lack chlorophyll b, the pseudogene CAO-11 mutant shows no pale green leaf phenotype but a defect in the Rieske cluster; Oryza sativa [Morita 2005]
- seeds overexpressing A+B-domain-green fluorescent protein (AB-GFP) fusion enzyme, mutagenized by ethyl methane sulfonate overnight, 30000 lines of mutagenized transgenic plants screened for GFP fluorescence (excitation at 488 nm, emission at 522 nm) and observation of autofluorescence of chlorophyll (680 nm), 66 mutants with GFP signal isolated and grouped into 7 groups that are defined by the distribution pattern of the GFP signal, and characterized by pigment and immunoblotting analysis; Arabidopsis thaliana [Kanematsu 2008]
- serial deletions in the A-domain identify the amino acid sequence Q97-DLLTIMIL-H106 that is essential for the regulation of the protein stability, this sequence introduced into mutant chlorina1-1 fusion enzyme lacking the entire A-domain re-enables the regulation of the enzyme, the other part of the A-domain is necessary to confer chlrorophyll-b dependency of the degradation process; Arabidopsis thaliana [Sakuraba 2009]
- transgenic enzyme-overexpressing plants show accumulation of light-harvesting complexes and reduced beta-carotene levels compared to wild-type plants, while it is increased in enzyme-deficient chlorina-1 mutant plants, in overexpressing plants the chlorophyll a/b ratio remains low under high-light conditions in contrast to wild-type plants; Arabidopsis thaliana [Tanaka 2005]
- transgenic plants overexpressing the N-terminal A domain accumulate an excess amount of chlorophyll b during greening. The plants either die or are obviously retarded when they are exposed to continuous light immediatley after etiolation. Loss of the A domain additionally impairs the conversion of divinyl protochlorophyllide a to monovinyl protochlorophyllide a under dark conditions; Arabidopsis thaliana [Yamasato 2008]
- A247D (25.0% drop in protochlorophyllide a-oxygenase activity in the generated mutant proteins relative to the wild-type activity); Arabidopsis thaliana [Reinbothe 2019]
- A247D (31.2% drop in protochlorophyllide a-oxygenase activity in the generated mutant proteins relative to the wild-type activity); Arabidopsis thaliana [Reinbothe 2019]
- A376V (the mutant shows reduced activity compared to the wild type enzyme); Hordeum vulgare [Mueller 2012]
- A94T (the mutant shows reduced activity compared to the wild type enzyme); Hordeum vulgare [Mueller 2012]
- C127A (22% drop in protochlorophyllide a-oxygenase activity in the generated mutant proteins relative to the wild-type activity); Arabidopsis thaliana [Reinbothe 2019]
- C147A (36.4% drop in protochlorophyllide a-oxygenase activity in the generated mutant proteins relative to the wild-type activity); Arabidopsis thaliana [Reinbothe 2019]
- C320Y (the mutant shows reduced activity compared to the wild type enzyme); Hordeum vulgare [Mueller 2012]
- D495N (inactive); Hordeum vulgare [Mueller 2012]
- E136V (amino acid mutation within A-domain, increased stability of the fusion enzyme, K157R alone without stability effect, deletions from Q97 up to or beyond H106 result in stability signal equivalent to a lack of the entire A-domain); Arabidopsis thaliana [Sakuraba 2009]
- F286A (0.5% drop in protochlorophyllide a-oxygenase activity in the generated mutant proteins relative to the wild-type activity); Arabidopsis thaliana [Reinbothe 2019]
- F337A (20% drop in protochlorophyllide a-oxygenase activity in the generated mutant proteins relative to the wild-type activity); Arabidopsis thaliana [Reinbothe 2019]
- F417A (0% drop in protochlorophyllide a-oxygenase activity in the generated mutant proteins relative to the wild-type activity); Arabidopsis thaliana [Reinbothe 2019]
- G280D (inactive); Hordeum vulgare [Mueller 2012]
- H129A (25.5% drop in protochlorophyllide a-oxygenase activity in the generated mutant proteins relative to the wild-type activity); Arabidopsis thaliana [Reinbothe 2019]
- H150A (24.5% drop in protochlorophyllide a-oxygenase activity in the generated mutant proteins relative to the wild-type activity); Arabidopsis thaliana [Reinbothe 2019]
- H248A (29.5%drop in protochlorophyllide a-oxygenase activity in the generated mutant proteins relative to the wild-type activity); Arabidopsis thaliana [Reinbothe 2019]
- H248A/H253A (88% drop in protochlorophyllide a-oxygenase activity in the generated mutant proteins relative to the wild-type activity); Arabidopsis thaliana [Reinbothe 2019]
- H253A (41.5% drop in protochlorophyllide a-oxygenase activity in the generated mutant proteins relative to the wild-type activity); Arabidopsis thaliana [Reinbothe 2019]
- H386A (0% drop in protochlorophyllide a-oxygenase activity in the generated mutant proteins relative to the wild-type activity); Arabidopsis thaliana [Reinbothe 2019]
- L373F (the mutant shows reduced activity compared to the wild type enzyme); Hordeum vulgare [Mueller 2012]
- L440A (0% drop in protochlorophyllide a-oxygenase activityy in the generated mutant proteins relative to the wild-type activity); Arabidopsis thaliana [Reinbothe 2019]
- N399A (0% drop in protochlorophyllide a-oxygenase activity in the generated mutant proteins relative to the wild-type activity); Arabidopsis thaliana [Reinbothe 2019]
- P354A (94.5% drop in protochlorophyllide a-oxygenase activity in the generated mutant proteins relative to the wild-type activity); Arabidopsis thaliana [Reinbothe 2019]
- P419L (the mutant shows reduced activity compared to the wild type enzyme); Hordeum vulgare [Mueller 2012]
- P441A (19% drop in protochlorophyllide a-oxygenase activity in the generated mutant proteins relative to the wild-type activity); Arabidopsis thaliana [Reinbothe 2019]
- R390A (0.5% drop in protochlorophyllide a-oxygenase activity in the generated mutant proteins relative to the wild-type activity); Arabidopsis thaliana [Reinbothe 2019]
- V249A (7.0% drop in protochlorophyllide a-oxygenase activity in the generated mutant proteins relative to the wild-type activity); Arabidopsis thaliana [Reinbothe 2019]
- W351A (15.5% drop in protochlorophyllide a-oxygenase activity in the generated mutant proteins relative to the wild-type activity); Arabidopsis thaliana [Reinbothe 2019]
- W400A (0.75% drop in protochlorophyllide a-oxygenase activity in the generated mutant proteins relative to the wild-type activity); Arabidopsis thaliana [Reinbothe 2019]

Subunits:
- the enzyme consists of 3 domains, the N-terminal A domain, the B domain, and the C-terminal C domain; Arabidopsis thaliana [Nagata 2004]
- the enzyme consists of three domains A, B, and C, domain structure, the N-terminal domain A of the enzyme confers protein instability in response to chlorophyll B accumulation; Arabidopsis thaliana [Yamasato 2005]
- the enzyme is part of a separate translocon complex in chlorplasts; Arabidopsis thaliana [Reinbothe 2006]
- x * 40830, amino acid sequence calculation; Prochlorothrix hollandica [Nagata 2004]
- x * 54000, recombinant enzyme, SDS-PAGE; Arabidopsis thaliana [Eggink 2004]
- homodimer (2 * 40000, SDS-PAGE); Micromonas pusilla [Kunugi 2013]

Molecular weight:
- 40000 Da (2 * 40000, SDS-PAGE); Micromonas pusilla [Kunugi 2013]
- 40830 Da (x * 40830, amino acid sequence calculation); Prochlorothrix hollandica [Nagata 2004]
- 48000 Da (A and B domain + green fluorescence protein(AB-GFP) fusion enzyme, SDS-PAGE); Arabidopsis thaliana [Kanematsu 2008]
- 54000 Da (x * 54000, recombinant enzyme, SDS-PAGE); Arabidopsis thaliana [Eggink 2004]
- 56000 Da (full-length enzyme, SDS-PAGE); Arabidopsis thaliana [Kanematsu 2008]
- 61300 Da (calculated from sequence); Arabidopsis thaliana [Reinbothe 2019]

Temperature optimum:
- 23 °C (assay at); Arabidopsis thaliana [Reinbothe 2006]

pI:
- 8.9; Arabidopsis thaliana [Reinbothe 2019]

Stability:
- a chloroplast Clp protease is involved in regulating chlorophyll b biosynthesis through the destabilization of CAO protein in response to the accumulation of chlorophyll b; Prochlorothrix hollandica [Nakagawara 2007]
- the N-terminal domain of the enzyme confers protein instability in response to chlorophyll B accumulation; Arabidopsis thaliana [Yamasato 2005]

Cloning:
- Arabidopsis which overexpress a CAOGFP fusion are mutagenized; Prochlorothrix hollandica [Nakagawara 2007]
- construction of a genomic library, DNA and amino acid sequence determination; Chlamydomonas reinhardtii [Tanaka 1998]
- DNA and amino acid sequence determination and analysis of wild-type and mutants genes, gene structures, overview; Oryza sativa [Morita 2005]
- expressed in Acaryochloris marina strain MBIC 11017; Prochlorothrix hollandica [Tsuchiya 2012b]
- expressed in Arabidopsis thaliana and in Escherichia coli C41 cells; Micromonas pusilla [Kunugi 2013]
- expressed in Nicotiana tabacum cultivar Petit Havana; Arabidopsis thaliana [Biswal 2012]
- expression analysis with isolated nuclei; Dunaliella salina [Masuda 2003]
- expression in Arabidopsis thaliana; Arabidopsis thaliana [Yamasato 2008]
- expression in Escherichia coli in membranes, phylogenetic tree; Arabidopsis thaliana [Eggink 2004]
- expression of GFP-tagged enzyme in Chlamydomonas reinhardtii cells, phylogenetic tree; Chlamydomonas reinhardtii [Eggink 2004]
- expression of GFP-tagged wild-type and GFP-tagged domain mutant enzymes in wild-type and enzyme-deficient chlorin-1 mutant plants; Arabidopsis thaliana [Yamasato 2005]
- expression of His-tagged enzyme in Escherichia coli; Arabidopsis thaliana [Reinbothe 2019]
- expression of His6-tagged CAO in Escherichia coli in inclusion bodies, in vitro expression by wheat germ lysates; Arabidopsis thaliana [Reinbothe 2006]
- expression of the enzyme under control of the 35S CaMV promoter, using the Agrobacterium tumefaciens infection system, in transgenic Arabidopsis thaliana plants renders the transgenic plants capable of normal rate photosynthetic growth also under low light conditions in contrast to the wild-type Arabidopsis thaliana plants, transgenic plants show altered chlorophyll a/b ratio, chloroplast structure, and thylakoid membrane composition; Prochlorothrix hollandica [Hirashima 2006]
- functional expression in Escherichia coli; Arabidopsis thaliana [Oster 2000]
- functional overexpression in transgenic tobacco plants via Agrobacterium tumefaciens LBA4404 transfection, the CAO gene is expressed under control of the 35S CaMV promoter; Arabidopsis thaliana [Pattanayak 2005]
- gene CAO, DNA and amino acid sequence determination and analysis, genetic organization; Arabidopsis thaliana [Espineda 1999]
- gene pgl, recombinant expression of truncated protein OsCAO1pgl fused with GFP (35S::OsCAO1pgl-GFP) and transformed into Nicotiana benthamiana via Agrobacterium sp., specific expression in chloroplasts although the truncated enzyme lacks the signal sequence; Oryza sativa Japonica Group [Yang 2016]
- gene ZmCAO1, bulked segregant analysis (BSA)-based mapping of the ZmCAO1 gene, quantitative real-time RT-PCR enzyme expression analysis; Zea mays [Li 2021]
- introduction of the Prochlorococcus gene into Synechocystis cells; Prochlorococcus marinus [Satoh 2006]
- introductionof the prokaryotic chlorophyll b synthesis gene for chlorophyllide a oxygenase (CAO) into Arabidopsis. In the transgenic plants (Prochlirothrix hollandica CAO plants), about 40% of chlorophyll a of the core antenna complexes is replaced by chlorophyll b in both photosystems; Prochlorothrix hollandica [Hirashima 2006]
- overexpression of the enzyme in Arabidopsis thaliana plants; Arabidopsis thaliana [Tanaka 2001]
- pGreenII-0029 plasmid vector with fusion enzyme is introduced into Agrobacterium tumefaciens strain C58 by electroporation, wild-type and chlorina1-1 mutants of Arabidopsis thaliana are transformed by the infiltration with the bacterium, plant transformants are selected; Arabidopsis thaliana [Kanematsu 2008]
- plasmid vector pGreenII-0029 including the gene for the green fluorescent protein fused with full-length or truncated chlorophyllide a oxygenase, plasmid with fusion enzyme is then transformed into Agrobacterium tumefaciens (strain GV2260) by electroporation, wild-type Arabidopsis and chlorina1-1 mutant are transformed by vacuum infiltration; Arabidopsis thaliana [Sakuraba 2009]
- single-copy CAO gene, amino aid sequence and N-terminal extensions comparison with other higher plant sequences and the sequence of the algae Prochlorothrix hollandica, functional expression of ABC, BC, and C domain constructs in Synechocystis sp. PCC6803 reveals that the C domain is sufficient for catalytic activity; Arabidopsis thaliana [Nagata 2004]
- single-copy CAO gene, DNA and amino acid sequence determination and analysis, amino aid sequence and N-terminal extensions comparison with higher plant sequences, e.g. of Arabidopsis thaliana, functional expression in Synechocystis sp. PCC6803; Prochlorothrix hollandica [Nagata 2004]

Purification:
- for immunoblotting analysis rosette leaves are homogenized with extraction buffer (50 mM Tris, pH 6.8, 2 mM EDTA, 10% glycerol, 2% SDS, 6% 2-mercaptoethanol), centrifugation, supernatant separated by SDS-PAGE, resolved proteins electroblotted onto Hybond-P membrane, identification of fusion enzyme signal with antibody-horseradish peroxidase system; Arabidopsis thaliana [Kanematsu 2008]
- partially by purification of chloroplast envelope inner membrane and thylakoid membranes; Arabidopsis thaliana [Yamasato 2005]
- recombinant enzyme partially by purification of transgenic plant thylakoid membranes; Prochlorothrix hollandica [Hirashima 2006]
- refolded recombinant His6-tagged CAO from Escherichia coli by nickel affinity chromatography to about 85% purity; Arabidopsis thaliana [Reinbothe 2006]
- rosette leaves are homogenized with extraction buffer (50 mM Tris, pH 6.8, 2 mM EDTA, 10% glycerol, 2% SDS, 6% 2-mercaptoethanol), centrifugation, supernatants separated by SDS-PAGE, proteins electroblotted onto a Hybond-P membrane, identification of fusion enzyme with antibody-horseradish peroxidase system; Arabidopsis thaliana [Sakuraba 2009]

Renaturation:
- solubilization of recombinant His6-tagged enzyme from inclusion bodies after expression in Escherichia coli by 8 M urea and refolding; Arabidopsis thaliana [Reinbothe 2006]

Names used:
- AtPTC52; Arabidopsis thaliana [Reinbothe 2019]
- CAO; Nicotiana tabacum, Arabidopsis thaliana, Chlamydomonas reinhardtii, Oryza sativa, Prochlorothrix hollandica, Dunaliella salina, Cistus creticus, Acaryochloris marina, Micromonas pusilla, Hordeum vulgare, Oryza sativa Japonica Group [Pattanayak 2005, Eggink 2004, Morita 2005, Hirashima 2006, Harper 2004, Tanaka 2005, Yamasato 2005, Oster 2000, Tanaka 2001, Masuda 2003, Lee 2005, Nagata 2004, Reinbothe 2006, Tanaka 1998, Nakagawara 2007, Sakuraba 2009, Munne-Bosch 2009, Kanematsu 2008, Tsuchiya 2012a, Kunugi 2013, Mueller 2012, Tsuchiya 2012b, Biswal 2012, Yang 2016, Reinbothe 2019]
- CAO1; Zea mays [Li 2021]
- CAO1 (subunit); Micromonas pusilla [Kunugi 2013]
- Cao2 (subunit); Micromonas pusilla [Kunugi 2013]
- CAO_1; Zea mays [Li 2021]
- chlorophyll a oxygenase; Dunaliella salina, Oryza sativa, Chlamydomonas reinhardtii, Arabidopsis thaliana [Masuda 2003, Lee 2005, Tanaka 1998, Espineda 1999]
- chlorophyll a oxygenase 1; Zea mays [Li 2021]
- chlorophyll a oxygenase/chlorophyll b synthase (involved in isoprenoid biosynthetic pathway); Cistus creticus [Munne-Bosch 2009]
- chlorophyllide a oxygenase; Arabidopsis thaliana, Acaryochloris marina, Micromonas pusilla, Hordeum vulgare, Prochlorothrix hollandica [Sakuraba 2009, Kanematsu 2008, Tsuchiya 2012a, Kunugi 2013, Mueller 2012, Tsuchiya 2012b, Biswal 2012]
- chlorophyllide a oxygenase 1; Oryza sativa Japonica Group [Yang 2016]
- fch2; Hordeum vulgare [Mueller 2012]
- OsCAO1; Oryza sativa Japonica Group [Yang 2016]
- Pchlide a oxygenase; Arabidopsis thaliana [Reinbothe 2019]
- PGL; Oryza sativa Japonica Group [Yang 2016]
- protochlorophyllide a oxygenase; Arabidopsis thaliana [Reinbothe 2019]
- ZmCAO1; Zea mays [Li 2021]

References:
[Pattanayak 2005] Pattanayak, G.K.; Biswal, A.K.; Reddy, V.S.; Tripathy, B.C. Light-dependent regulation of chlorophyll b biosynthesis in chlorophyllide a oxygenase overexpressing tobacco plants (2005), Biochem. Biophys. Res. Commun., 326, 466-471.
[Eggink 2004] Eggink, L.L.; LoBrutto, R.; Brune, D.C.; Brusslan, J.; Yamasato, A.; Tanaka, A.; Hoober, J.K. Synthesis of chlorophyll b: localization of chlorophyllide a oxygenase and discovery of a stable radical in the catalytic subunit (2004), BMC Plant Biol., 4, 5.
[Morita 2005] Morita, R.; Kusaba, M.; Yamaguchi, H.; Amano, E.; Miyao, A.; Hirochika, H.; Nishimura, M. Characterization of chlorophyllide a oxygenase (CAO) in rice (2005), Breed. Sci., 55, 361-364.
[Hirashima 2006] Hirashima, M.; Satoh, S.; Tanaka, R.; Tanaka, A. Pigment shuffling in antenna systems achieved by expressing prokaryotic chlorophyllide a oxygenase in Arabidopsis (2006), J. Biol. Chem., 281, 15385-15393.
[Harper 2004] Harper, A.L.; von Gesjen, S.E.; Linford, A.S.; Peterson, M.P.; Faircloth, R.S.; Thissen, M.M.; Brusslan, J.A. Chlorophyllide a oxygenase mRNA and protein levels correlate with the chlorophyll a/b ratio in Arabidopsis thaliana (2004), Photosynth. Res., 79, 149-159.
[Tanaka 2005] Tanaka, R.; Tanaka, A. Effects of chlorophyllide a oxygenase overexpression on light acclimation in Arabidopsis thaliana (2005), Photosynth. Res., 85, 327-340.
[Yamasato 2005] Yamasato, A.; Nagata, N.; Tanaka, R.; Tanaka, A. The N-terminal domain of chlorophyllide a oxygenase confers protein instability in response to chlorophyll B accumulation in Arabidopsis (2005), Plant Cell, 17, 1585-1597.
[Oster 2000] Oster, U.; Tanaka, R.; Tanaka, A.; Rudiger, W. Cloning and functional expression of the gene encoding the key enzyme for chlorophyll b biosynthesis (CAO) from Arabidopsis thaliana (2000), Plant J., 21, 305-310.
[Tanaka 2001] Tanaka, R.; Koshino, Y.; Sawa, S.; Ishiguro, S.; Okada, K.; Tanaka, A. Overexpression of chlorophyllide a oxygenase (CAO) enlarges the antenna size of photosystem II in Arabidopsis thaliana (2001), Plant J., 26, 365-373.
[Masuda 2003] Masuda, T.; Tanaka, A.; Melis, A. Chlorophyll antenna size adjustments by irradiance in Dunaliella salina involve coordinate regulation of chlorophyll a oxygenase (CAO) and Lhcb gene expression (2003), Plant Mol. Biol., 51, 757-771.
[Lee 2005] Lee, S.; Kim, J.H.; Yoo, E.S.; Lee, C.H.; Hirochika, H.; An, G. Differential regulation of chlorophyll a oxygenase genes in rice (2005), Plant Mol. Biol., 57, 805-818.
[Nagata 2004] Nagata, N.; Satoh, S.; Tanaka, R.; Tanaka, A. Domain structures of chlorophyllide a oxygenase of green plants and Prochlorothrix hollandica in relation to catalytic functions (2004), Planta, 218, 1019-1025.
[Reinbothe 2006] Reinbothe, C.; Bartsch, S.; Eggink, L.L.; Hoober, J.K.; Brusslan, J.; Andrade-Paz, R.; Monnet, J.; Reinbothe, S. A role for chlorophyllide a oxygenase in the regulated import and stabilization of light-harvesting chlorophyll a/b proteins (2006), Proc. Natl. Acad. Sci. USA, 103, 4777-4782.
[Tanaka 1998] Tanaka, A.; Ito, H.; Tanaka, R.; Tanaka, N.K.; Yoshida, K.; Okada, K. Chlorophyll a oxygenase (CAO) is involved in chlorophyll b formation from chlorophyll a (1998), Proc. Natl. Acad. Sci. USA, 95, 12719-12723.
[Espineda 1999] Espineda, C.E.; Linford, A.S.; Devine, D.; Brusslan, J.A. The AtCAO gene, encoding chlorophyll a oxygenase, is required for chlorophyll b synthesis in Arabidopsis thaliana (1999), Proc. Natl. Acad. Sci. USA, 96, 10507-10511.
[Satoh 2006] Satoh, S.; Tanaka, A. Identification of chlorophyllide a oxygenase in the prochlorococcus genome by a comparative genomic approach (2006), Plant Cell Physiol., 47, 1622-1629.
[Nakagawara 2007] Nakagawara, E.; Sakuraba, Y.; Yamasato, A.; Tanaka, R.; Tanaka, A. Clp protease controls chlorophyll b synthesis by regulating the level of chlorophyllide a oxygenase (2007), Plant J., 49, 800-809.
[Yamasato 2008] Yamasato, A.; Tanaka, R.; Tanaka, A. Loss of the N-terminal domain of chlorophyllide a oxygenase induces photodamage during greening of Arabidopsis seedlings (2008), BMC Plant Biol., 8, 64.
[Sakuraba 2007] Sakuraba, Y.; Yamasato, A.; Tanaka, R.; Tanaka, A. Functional analysis of N-terminal domains of Arabidopsis chlorophyllide a oxygenase (2007), Plant Physiol. Biochem., 45, 740-749.
[Philippar 2007] Philippar, K.; Geis, T.; Ilkavets, I.; Oster, U.; Schwenkert, S.; Meurer, J.; Soll, J. Chloroplast biogenesis: the use of mutants to study the etioplast-chloroplast transition (2007), Proc. Natl. Acad. Sci. USA, 104, 678-683.
[Sakuraba 2009] Sakuraba, Y.; Tanaka, R.; Yamasato, A.; Tanaka, A. Determination of a chloroplast degron in the regulatory domain of chlorophyllide a oxygenase (2009), J. Biol. Chem., 284, 36689-36699.
[Munne-Bosch 2009] Munne-Bosch, S.; Falara, V.; Pateraki, I.; Lopez-Carbonell, M.; Cela, J.; Kanellis, A.K. Physiological and molecular responses of the isoprenoid biosynthetic pathway in a drought-resistant Mediterranean shrub, Cistus creticus exposed to water deficit (2009), J. Plant Physiol., 166, 136-145.
[Kanematsu 2008] Kanematsu, S.; Sakuraba, Y.; Tanaka, A.; Tanaka, R. Characterization of Arabidopsis mutants defective in the regulation of chlorophyllide a oxygenase (2008), Photochem. Photobiol. Sci., 7, 1196-1205.
[Tsuchiya 2012a] Tsuchiya, T.; Akimoto, S.; Mizoguchi, T.; Watabe, K.; Kindo, H.; Tomo, T.; Tamiaki, H.; Mimuro, M. Artificially produced [7-formyl]-chlorophyll d functions as an antenna pigment in the photosystem II isolated from the chlorophyllide a oxygenase-expressing Acaryochloris marina (2012), Biochim. Biophys. Acta, 1817, 1285-1291.
[Kunugi 2013] Kunugi, M.; Takabayashi, A.; Tanaka, A. Evolutionary changes in chlorophyllide a oxygenase (CAO) structure contribute to the acquisition of a new light-harvesting complex in micromonas (2013), J. Biol. Chem., 288, 19330-19341.
[Mueller 2012] Mueller, A.H.; Dockter, C.; Gough, S.P.; Lundqvist, U.; von Wettstein, D.; Hansson, M. Characterization of mutations in barley fch2 encoding chlorophyllide a oxygenase (2012), Plant Cell Physiol., 53, 1232-1246.
[Tsuchiya 2012b] Tsuchiya, T.; Mizoguchi, T.; Akimoto, S.; Tomo, T.; Tamiaki, H.; Mimuro, M. Metabolic engineering of the Chl d-dominated cyanobacterium Acaryochloris marina: production of a novel Chl species by the introduction of the chlorophyllide a oxygenase gene (2012), Plant Cell Physiol., 53, 518-527.
[Biswal 2012] Biswal, A.K.; Pattanayak, G.K.; Pandey, S.S.; Leelavathi, S.; Reddy, V.S.; Govindjee, V.S.; Tripathy, B.C. Light intensity-dependent modulation of chlorophyll b biosynthesis and photosynthesis by overexpression of chlorophyllide a oxygenase in tobacco (2012), Plant Physiol., 159, 433-449.
[Yang 2016] Yang, Y.; Xu, J.; Huang, L.; Leng, Y.; Dai, L.; Rao, Y.; Chen, L.; Wang, Y.; Tu, Z.; Hu, J.; Ren, D.; Zhang, G.; Zhu, L.; Guo, L.; Qian, Q.; Zeng, D. PGL, encoding chlorophyllide a oxygenase 1, impacts leaf senescence and indirectly affects grain yield and quality in rice (2016), J. Exp. Bot., 67, 1297-1310 .
[Reinbothe 2019] Reinbothe, S.; Bartsch, S.; Rossig, C.; Davis, M.Y.; Yuan, S.; Reinbothe, C.; Gray, J. A protochlorophyllide (Pchlide) a oxygenase for plant viability (2019), Front. Plant Sci., 10, 593 .
[Li 2021] Li, Q.; Zhou, S.; Liu, W.; Zhai, Z.; Pan, Y.; Liu, C.; Chern, M.; Wang, H.; Huang, M.; Zhang, Z.; Tang, J.; Du, H. A chlorophyll a oxygenase 1 gene ZmCAO1 contributes to grain yield and waterlogging tolerance in maize (2021), J. Exp. Bot., 72, 3155-3167 .